Citrate hydro-lyase (Aconitate hydratase 2, acnB, UniProt P36683)

Organism: Escherichia coli K-12
EC: 4.2.1.3; 4.2.1.99
Copies in the complex: 2

Reactions catalysed
Citric acid => Water + cis-Aconitic acid
cis-Aconitic acid + Water => D-threo-Isocitric acid

Function
Involved in metabolic process. Citrate = isocitrate.